# Benzocaine (USP/INN)
KEGG drug D00552
Also called: Ethyl aminobenzoate (JP19); Parathesin (TN)

[Properties]
  Formula: C9H11NO2
  Exact mass: 165.0790
  Mol weight: 165.19

[Efficacy]
  Analgesic, Anesthetic (topical), Antipruritic

[Targets]
  SCN1A
  SCN2A
  SCN3A
  SCN4A
  SCN5A
  SCN8A
  SCN9A
  SCN10A
  SCN11A

[Pathways of the targets]
  Dopaminergic synapse (hsa04728)

[Class]
  Neuropsychiatric agent
  DG02030  Anesthetics
  DG01675  Local anesthetic
  DG01674  Esterified local anesthetic

[Classification]
  Anatomical Therapeutic Chemical (ATC) classification > C CARDIOVASCULAR SYSTEM > C05 VASOPROTECTIVES > C05A AGENTS FOR TREATMENT OF HEMORRHOIDS AND ANAL FISSURES FOR TOPICAL USE > C05AD Local anesthetics > C05AD03 Benzocaine
  Anatomical Therapeutic Chemical (ATC) classification > D DERMATOLOGICALS > D02 EMOLLIENTS AND PROTECTIVES > D02B PROTECTIVES AGAINST UV-RADIATION > D02BA Protectives against UV-radiation for topical use > D02BA01 Aminobenzoic acid
  Anatomical Therapeutic Chemical (ATC) classification > D DERMATOLOGICALS > D04 ANTIPRURITICS, INCL. ANTIHISTAMINES, ANESTHETICS, ETC. > D04A ANTIPRURITICS, INCL. ANTIHISTAMINES, ANESTHETICS, ETC. > D04AB Anesthetics for topical use > D04AB04 Benzocaine
  Anatomical Therapeutic Chemical (ATC) classification > N NERVOUS SYSTEM > N01 ANESTHETICS > N01B ANESTHETICS, LOCAL > N01BA Esters of aminobenzoic acid > N01BA05 Benzocaine
  Anatomical Therapeutic Chemical (ATC) classification > R RESPIRATORY SYSTEM > R02 THROAT PREPARATIONS > R02A THROAT PREPARATIONS > R02AD Anesthetics, local > R02AD01 Benzocaine
  Therapeutic category of drugs in Japan > 2  Agents affecting individual organs > 27  Dental preparations > 271  Local anesthetics > 2710  Local anesthetics
  Classification of Japanese OTC drugs > Agents for digestive organs > 15 Stomach pain and cramp relievers
  Classification of Japanese OTC drugs > Agents for  urogenital organs and anus > 30 Hemorrhoid drugs for external use
  Classification of Japanese OTC drugs > Agents for integumentary system > 57 Analgesic, antipruritic, astringent, and anti-inflammatory remedies (incl. gel patches)
  Classification of Japanese OTC drugs > Agents for otolaryngologic use > 72 Other agents for otolaryngologic use
  Risk category of Japanese OTC drugs > Designated second-class OTC drugs > Inorganic and organic chemicals > Ethyl aminobenzoate
  Risk category of Japanese OTC drugs > Second-class OTC drugs > Inorganic and organic chemicals > Ethyl aminobenzoate
  Risk category of Japanese OTC drugs > Third-class OTC drugs > Inorganic and organic chemicals > Ethyl aminobenzoate
  Drug groups > Neuropsychiatric agent > DG02030  Anesthetics > DG01675  Local anesthetic > DG01674  Esterified local anesthetic > DG00379  Aminobenzoic acid
  Target-based classification of drugs > Ion channels > Voltage-gated ion channels > Sodium channels > SCN1A
  Target-based classification of drugs > Ion channels > Voltage-gated ion channels > Sodium channels > SCN2A
  Target-based classification of drugs > Ion channels > Voltage-gated ion channels > Sodium channels > SCN3A
  Target-based classification of drugs > Ion channels > Voltage-gated ion channels > Sodium channels > SCN4A
  Target-based classification of drugs > Ion channels > Voltage-gated ion channels > Sodium channels > SCN5A
  Target-based classification of drugs > Ion channels > Voltage-gated ion channels > Sodium channels > SCN8A
  Target-based classification of drugs > Ion channels > Voltage-gated ion channels > Sodium channels > SCN9A
  Target-based classification of drugs > Ion channels > Voltage-gated ion channels > Sodium channels > SCN10A
  Target-based classification of drugs > Ion channels > Voltage-gated ion channels > Sodium channels > SCN11A
  Drugs listed in the Japanese Pharmacopoeia > Chemicals

[Comment]
  Same as: C07527
  Therapeutic category: 2710
  ATC code: C05AD03 D02BA01 D04AB04 N01BA05 R02AD01
  Chemical structure group: DG00379
  Product (DG00379): D00552<JP>
  Product (mixture): D04814<JP> D04816<JP> D04879<JP> D07742<JP>

[Cross-references]
  CAS: 94-09-7
  PubChem: 7847618
  ChEBI: 116735
  LigandBox: D00552
  J-GLOBAL: J4.690F
